Pathway figure: Cerebrospinal fluid monoamine levels in central disorders of hypersomnolence
Paper: Cerebrospinal fluid monoamine levels in central disorders of hypersomnolence. Lucie Barateau, et al. Sleep. 2021 Jul;44(7):zsab012. PMC8271127, F1

Caption: Monoamines synthesis pathway. 3-MT, 3-Methoxytyramine; 5-HIAA, 5-hydroxyindoleacetic acid; BH2, quinonoid dihydrobiopterin; BH4, tetrahydrobiopterin; DOPAC, 3,4-dihydroxyphenylacetic acid; GTP, guanosine triphosphate; HVA, homovanillic acid; MHPG, 3-methoxy-4-hydroxyphenylglycol, OMD, 3-O-methyldopa; VMA, vanillylmandelic acid.
